Thermodynamics of the reactions of malate dehydrogenase and aspartate aminotransferase (EC 1.1.1.37&2.6.1.1), NIST TECRDB

L-glutamate(aq) + (S)-malate(aq) + NAD(aq) = L-aspartate(aq) + 2-oxoglutarate(aq) + NADH(aq)
  Petrucci D.; Amicarelli F.; Paponetti B.; Ragnelli A.M.; Comp. Biochem. Physiol. B; 66 1 (1980). Method: spectrophotometry. Buffer: Tris (0.090 mol dm-3) + HCl.
  - K' 4.1E-05, T 298.15 K, pH 7.4, rating C